pyridine N-oxide
Homo sapiens, Comparative Toxicogenomics Database, MeSH C013229

Pyridine N-oxide results in increased expression of mRNA:
- CYP1A1 (PMID 12147272)
